Candidate Homo sapiens genes, from OCR of the figure and alias matching: TNF, FAS, TLR2, TLR4, MYD88, TRAF2, RIPK1, MTOR, RIPK3, SIRT1, SIRT3, MLKL, HMGB1

Caption: The molecular pathways targeted by the TCMs covered in this review are summarized. TGF-β receptor, Toll-like receptors (TLRs), TNF receptor, and FASL/Death receptors are stimulated by LPS, cisplatin, I/R, etc. These receptors are then activated by the downstream pathway, further triggering ROS production and an inflammatory response, eventually leading to kidney damage. TCMs suppress cisplatin/LPS/I/R-stimulated Toll-like receptors (TLR2/4), or by activating PPAR-γ, further inhibiting the NF-κB pathway and reducing inflammation. Additionally, apart from targeting caspase3/9, TCMs reduce apoptosis by inhibiting the TGF-β receptor, the ERK/JNK/P38MARK pathway and by promoting PI3K/AKT. In addition, TCMs inhibit autophagy by targeting inhibition of AMPK/mTOR. In addition to the traditional apoptosis, autophagy, programmed necrosis and ferroptosis are also caused during AKI. Wogonin and protocatechuic aldehyde can effectively inhibit RIPK1 in the RIPK1/RIPK3/MLKL of necroptosis. TLR2/4-mediated TRAF2 has a stimulant effect on RIPK3. Induction of HMGB2 by necroptosis and TLR2/4-regulated MyD88 aggravates the inflammatory response of acute kidney injury, while TCMs significantly improve this phenomenon via direct or indirect effects. Breviscapine can reduce ferroptosis by increasing glutathione peroxidase levels. In acute kidney injury, the production of ROS, the multiple roles of P53, the protective effects of eNOS, Nrf2, HO-1, and SIRT1/3 all become therapeutic targets of TCMs.
Paper: Application of Herbal Traditional Chinese Medicine in the Treatment of Acute Kidney Injury. Hai-Di Li, et al. Front Pharmacol. 2019;10:376. PMC6482429, FIGURE 1
Pathway figure: Molecular pathways targeted by the TCMs covered in this review are summarized
